Class: enzyme

Ligands:
- 7-hydroxystaurosporine (inhibitor, inhibition; pIC50 7.5-8.1; human; PMID 15486189, 17292828, 10786669)
- AZD7762 (inhibitor, inhibition; pIC50 8.3; human; PMID 22551018)
- BEN-28010 (inhibitor, inhibition; pIC50 8.4; human; PMID 40273287)
- BX-795 (inhibitor, inhibition; pIC50 6.3; human; PMID 15772071)
- BX-912 (inhibitor, inhibition; pIC50 6.1; human; PMID 15772071)
- CCT241533 (inhibitor, inhibition; pIC50 6.7; human; PMID 21239475)
- CCT244747 (inhibitor, inhibition; pIC50 8.1; human; PMID 23082860)
- CCT245737 (inhibitor, inhibition, selective; pIC50 8.9; human; PMID 27167172)
- CHIR-124 (inhibitor, inhibition; pIC50 9.5; human; PMID 16603354)
- MK-8776 (inhibitor, inhibition; pIC50 8.5; human; PMID 21094607)
- PF-477736 (inhibitor, inhibition, selective; pIC50 9.3; human; PMID 18723486)
- SB 218078 (inhibitor, inhibition; pIC50 7.8; human; PMID 10676638)
- compound 25 [PMID: 17935989] (inhibitor, inhibition; pIC50 8.4; human; PMID 17935989)
- compound 25 [PMID: 20855207] (inhibitor, inhibition; pIC50 6.8; human; PMID 20855207)
- compound 33 [PMID: 19364658] (inhibitor, inhibition; pIC50 7.1; human; PMID 19364658)
- isogranulatimide (inhibitor, inhibition; pIC50 7.0; human; PMID 18321713, 15486189)
- prexasertib (inhibitor, inhibition; pIC50 9.1; human; PMID 26141948)
- rabusertib (inhibitor, inhibition; pIC50 8.1; human; PMID 24114124)

Target: checkpoint kinase 1
Family: CHK1 subfamily
Genes: human CHEK1; mouse Chek1; rat Chek1